Automatic matches of the figure's words to Homo sapiens gene names (unchecked): GSK3B, CTNNB1, CCND1

Caption: Schematic drawing summarizing the signaling pathway downstream from CB1 receptors in cerebellar granule cell precursors. Cannabinoids induce neuronal proliferation by CB1signaling via PI3K/AKT activation, GSK-3β inactivation, and β-catenin nuclear translocation.
Paper: CB1 Cannabinoid Receptors Increase Neuronal Precursor Proliferation through AKT/Glycogen Synthase Kinase-3β/β-Catenin Signaling. Stefania Trazzi, et al. J Biol Chem. 2010 Mar 26;285(13):10098-10109. PMC2843172, F8
Pathway figure: Schematic drawing summarizing the signaling pathway downstream from CB1 receptors in cerebellar granule cell precursors
